# Probable guanine nucleotide exchange factor MCF2L2 (gene MCF2L2, UniProt Q86YR7, HMDBP11480, locus 3q27.1); also called Dbs-related Rho family guanine nucleotide exchange factor, MCF2-transforming sequence-like protein 2

Organism: Homo sapiens
General function: Involved in Rho guanyl-nucleotide exchange factor activity
Specific function: Probably functions as a guanine nucleotide exchange factor
Domains: RhoGEF (PF00621)

## Associated metabolites
Guanosine triphosphate; Guanosine diphosphate; Guanosine monophosphate

## Gene Ontology
Component: cell part; intracellular
Function: enzyme regulator activity; nucleoside-triphosphatase regulator activity; gtpase regulator activity; small gtpase regulator activity; ras guanyl-nucleotide exchange factor activity; rho guanyl-nucleotide exchange factor activity
Process: regulation of small gtpase mediated signal transduction; regulation of signal transduction; regulation of cell communication; regulation of ras protein signal transduction; regulation of rho protein signal transduction; regulation of cellular process; regulation of biological process; biological regulation

## References
PMID 14702039, PMID 15489334, PMID 16959974, PMID 16641997, PMID 10048485, PMID 18259684